Changes in Pituitary Function with Aging and Implications for Patient Care
Changes in Pituitary Function with Aging and Implications for Patient Care. Johannes D. Veldhuis. Nat Rev Endocrinol. ;9(4):205-215. PMC3920108, Figure 2

The central nervous system (CNS) controls pituitary ACTH secretion into blood by synthesizing and releasing CRH and AVP. The CNS and pituitary are under negative-feedback control or inhibition by glucocorticoids and/or mineralocorticoids. However, ACTH release is decreased in aging after stimulation with CRH, a cholinergic agonist, or hypertonic saline. Conversely, ACTH release is increased in aging individuals after serotonin-receptor 1A stimulation in women and after mineralocorticoid-receptor blockade in men. Upward arrows denote feedforward drive, and downward arrows feedback inhibition. Up and down arrows indicate increases and decreases in the pathway or regulatory factor with age. The asterisk signifies that maximal ACTH release is normal after surgery, during critical illness, during hypoglycemia, and after administration of metyrapone. Abbreviations: ACTH, adrenocorticotropic hormone; AVP, arginine vasopressin; CBG, corticosteroid binding protein; CNS, central nervous system; CRH, corticotropin-releasing hormone; DHEAS, dehydroepiandrosterone sulphate.

Automatic matches of the figure's words to Homo sapiens gene names (unchecked): POMC, AVP, SERPINA6, ELL, CRH
